Pathway figure: Molecular mechanisms of (-)-epigallocatechingallate (EGCG) suppressing the proliferation of cervical cancer cells
Paper: Suppressive Effects of EGCG on Cervical Cancer. Ying-Qi Wang, et al. Molecules. 2018 Sep;23(9):2334. PMC6225117, Figure 1
Candidate Homo sapiens genes, from OCR of the figure and alias matching: EGFR, IGF1, MTOR, CDK2

Caption: Molecular mechanisms of (-)-epigallocatechingallate (EGCG) suppressing the proliferation of cervical cancer cells. EGCG down-regulated the expressions of E6, E7, EGFR, IGF-1 and HIF-1, then the expressions of downstream targets such as the AKT/PI3K pathway, mTOR pathway and ERK1/2 also declined. The decline of E6 could up-regulated P53 expression resulting in P21 and P27 up-regulations, then CDK2 was down-regulated. The down-regulation of the mTOR pathway led to VEGF reduction. Eventually, the reduced expressions of ERK1/2, VEGF and CDK2 suppressed the proliferation of cervical cancer cells (broken lines mean indirect approaches). AKT: protein kinase B; CDK2: cyclin-dependent kinase 2; E6: one of human papillomavirus (HPV) oncogenes; E7: another HPV oncogene; EGFR: epidermal growth factor receptor; ERK: extracellular signal-regulated kinase; HIF-1: hypoxia-inducible factor 1; IGF-1: insulin-like growth factor 1; mTOR: mammalian target of rapamycin; P21: tumor suppressor protein; P27: tumor suppressor protein; P53: tumor suppressor protein; PI3K: phosphoinositide-3-kinase; VEGF: vascular endothelial growth factor.
